Organism: Escherichia coli K-12
EC: 2.1.2.2

## Function
Involved in hydroxymethyl-, formyl- and related transferase activity. 10-formyltetrahydrofolate + N(1)-(5-phospho-D- ribosyl)glycinamide = tetrahydrofolate + N(2)-formyl-N(1)-(5- phospho-D-ribosyl)glycinamide.

## Reactions catalysed
10-formyl-tetrahydrofolate mono-L-glutamate + N1-(5-phospho-β-D-ribosyl)glycinamide => Hydrogen Ion + tetrahydropteroyl mono-L-glutamate + 5'-Phosphoribosyl-N-formylglycinamide

Enzyme or complex: phosphoribosylglycinamide formyltransferase 1 (Phosphoribosylglycinamide formyltransferase, purN, UniProt P08179)